Enzyme: monoterpenyl-diphosphatase
EC 3.1.7.3
Class: Hydrolases > Acting on ester bonds > Diphosphoric-monoester hydrolases
Systematic name: monoterpenyl-diphosphate diphosphohydrolase
Also called: bornyl pyrophosphate hydrolase; monoterpenyl-pyrophosphatase

## Reaction
* a monoterpenyl diphosphate + H2O = a monoterpenol + diphosphate

## Reactions in KEGG
* Geranyl diphosphate + H2O <=> Geraniol + Diphosphate (R08396)
* Monoterpenyl diphosphate + H2O <=> Monoterpenol + Diphosphate (R03016)
* (+)-Bornyl diphosphate + H2O <=> (+)-Borneol + Diphosphate (R08529)

## Substrates
* monoterpenyl diphosphate; H2O

## Products
* monoterpenol; diphosphate

## Pathways
* Monoterpenoid biosynthesis (map00902)
* Metabolic pathways (map01100)
* Biosynthesis of secondary metabolites (map01110)

## Comment
* A group of enzymes with varying specificity for the monoterpenol moiety. One has the highest activity on sterically hindered compounds such as (+)-bornyl diphosphate; another has highest activity on the diphosphates of primary allylic alcohols such as geraniol.

## History
* EC 3.1.7.3 created 1984

## References
* Croteau R and Karp F. Biosynthesis of monoterpenes: hydrolysis of bornyl pyrophosphate, an essential step in camphor biosynthesis, and hydrolysis of geranyl pyrophosphate, the acyclic precursor of camphor, by enzymes from sage (Salvia officinalis). Arch Biochem Biophys 198:523-32 (1979) PMID:42357
